Organism: Salmonella schwarzengrund (strain CVM19633)

Member: S-adenosylmethionine:tRNA ribosyltransferase-isomerase, gene queA (SeSA_A0462), UniProt B4TZH8, EC 2.4.99.17
  7-aminomethyl-7-carbaguanosine(34) in tRNA + S-adenosyl-L-methionine = epoxyqueuosine(34) in tRNA + adenine + L-methionine + 2 H(+) [RHEA:32155]
  Location: Cytoplasm
  Function: Transfers and isomerizes the ribose moiety from AdoMet to the 7-aminomethyl group of 7-deazaguanine (preQ1-tRNA) to give epoxyqueuosine (oQ-tRNA).
  Evidence for the pathway: by sequence model
Member: NADPH-dependent 7-cyano-7-deazaguanine reductase, gene queF (SeSA_A3128), UniProt B4TUI7, EC 1.7.1.13
  7-aminomethyl-7-carbaguanine + 2 NADP(+) = 7-cyano-7-carbaguanine + 2 NADPH + 3 H(+) [RHEA:13409]
  Location: Cytoplasm
  Function: Catalyzes the NADPH-dependent reduction of 7-cyano-7-deazaguanine (preQ0) to 7-aminomethyl-7-deazaguanine (preQ1).
  Evidence for the pathway: by sequence model
Member: Queuine tRNA-ribosyltransferase, gene tgt (SeSA_A0464), UniProt B4TZI0, EC 2.4.2.29
  7-aminomethyl-7-carbaguanine + guanosine(34) in tRNA = 7-aminomethyl-7-carbaguanosine(34) in tRNA + guanine [RHEA:24104]
  Cofactors: Zn(2+)
  Function: Catalyzes the base-exchange of a guanine (G) residue with the queuine precursor 7-aminomethyl-7-deazaguanine (PreQ1) at position 34 (anticodon wobble position) in tRNAs with GU(N) anticodons (tRNA-Asp, -Asn, -His and -Tyr). Catalysis occurs through a double-displacement mechanism. The nucleophile active site attacks the C1' of nucleotide 34 to detach the guanine base from the RNA, forming a covalent enzyme-RNA intermediate. The proton acceptor active site deprotonates the incoming PreQ1, allowing a nucleophilic attack on the C1' of the ribose to form the product. After dissociation, two additional enzymatic reactions on the tRNA convert PreQ1 to queuine (Q), resulting in the hypermodified nucleoside queuosine (7-(((4,5-cis-dihydroxy-2-cyclopenten-1-yl)amino)methyl)-7-deazaguanosine).
  Evidence for the pathway: by sequence model

Pathway: tRNA-queuosine biosynthesis (trna modification) in Salmonella schwarzengrund (strain CVM19633).
